Pathway: selenocysteinyl-tRNA(Sec) biosynthesis
Organism: Rhodopseudomonas palustris (strain TIE-1)

Class: Aminoacyl-tRNA biosynthesis

Sub-pathway: L-seryl-tRNA(Sec) from L-serine and tRNA(Sec)
Step 1 of 1: Serine--tRNA ligase, gene serS (Rpal_3185), UniProt B3Q6H9, EC 6.1.1.11
  tRNA(Ser) + L-serine + ATP = L-seryl-tRNA(Ser) + AMP + diphosphate + H(+) [RHEA:12292]
  tRNA(Sec) + L-serine + ATP = L-seryl-tRNA(Sec) + AMP + diphosphate + H(+) [RHEA:42580]
  Location: Cytoplasm
  Evidence for the pathway: by sequence model
